# Hyoscyamine aldehyde
KEGG compound C22466

## Properties
Formula: C17H21NO3
Exact mass: 287.1521
Mol weight: 287.35

## Reactions
Hyoscyamine aldehyde <=> L-Hyoscyamine (R08434)
Littorine + [Reduced NADPH---hemoprotein reductase] + Oxygen <=> Hyoscyamine aldehyde + [Oxidized NADPH---hemoprotein reductase] + 2 H2O (R12954, EC 1.14.14.195)
3-Hydroxylittorine <=> Hyoscyamine aldehyde + H2O (R13504, EC 1.14.14.195)

## Pathways
Tropane, piperidine and pyridine alkaloid biosynthesis (map00960)
Metabolic pathways (map01100)
Biosynthesis of secondary metabolites (map01110)

## Cross-references
PubChem: 497619825
